Thiamine diphosphate biosynthesis in Polaromonas sp. (strain JS666 / ATCC BAA-500)

Class: Cofactor biosynthesis

Member: Phosphomethylpyrimidine synthase, gene thiC (Bpro_0037), UniProt Q12HI8, EC 4.1.99.17
  5-amino-1-(5-phospho-beta-D-ribosyl)imidazole + S-adenosyl-L-methionine = 4-amino-2-methyl-5-(phosphooxymethyl)pyrimidine + CO + 5'-deoxyadenosine + formate + L-methionine + 3 H(+) [RHEA:24840]
  Cofactors: [4Fe-4S] cluster
  Evidence for the pathway: by sequence model
